L-lysine biosynthesis via DAP pathway in Streptococcus suis (strain 05ZYH33)

Class: Amino-acid biosynthesis

Sub-pathway: (S)-tetrahydrodipicolinate from L-aspartate
Step 3 of 4: 4-hydroxy-tetrahydrodipicolinate synthase, gene dapA (SSU05_0719), UniProt A4VU96, EC 4.3.3.7
  L-aspartate 4-semialdehyde + pyruvate = (2S,4S)-4-hydroxy-2,3,4,5-tetrahydrodipicolinate + H2O + H(+) [RHEA:34171]
  Location: Cytoplasm
  Function: Catalyzes the condensation of (S)-aspartate-beta-semialdehyde [(S)-ASA] and pyruvate to 4-hydroxy-tetrahydrodipicolinate (HTPA).
  Evidence for the pathway: by sequence model
Step 4 of 4: 4-hydroxy-tetrahydrodipicolinate reductase, gene dapB (SSU05_0828), UniProt A4VUK5, EC 1.17.1.8
  (S)-2,3,4,5-tetrahydrodipicolinate + NAD(+) + H2O = (2S,4S)-4-hydroxy-2,3,4,5-tetrahydrodipicolinate + NADH + H(+) [RHEA:35323]
  (S)-2,3,4,5-tetrahydrodipicolinate + NADP(+) + H2O = (2S,4S)-4-hydroxy-2,3,4,5-tetrahydrodipicolinate + NADPH + H(+) [RHEA:35331]
  Location: Cytoplasm
  Function: Catalyzes the conversion of 4-hydroxy-tetrahydrodipicolinate (HTPA) to tetrahydrodipicolinate.
  Evidence for the pathway: by sequence model

Sub-pathway: LL-2,6-diaminopimelate from (S)-tetrahydrodipicolinate (acetylase route)
Step 1 of 3: 2,3,4,5-tetrahydropyridine-2,6-dicarboxylate N-acetyltransferase, gene dapH (SSU05_2046/SSU05_2047), UniProt A4VY24, EC 2.3.1.89
  (S)-2,3,4,5-tetrahydrodipicolinate + acetyl-CoA + H2O = L-2-acetamido-6-oxoheptanedioate + CoA [RHEA:13085]
  Function: Catalyzes the transfer of an acetyl group from acetyl-CoA to tetrahydrodipicolinate.
Step 3 of 3: N-acetyldiaminopimelate deacetylase, gene SSU05_2044, UniProt A4VY21, EC 3.5.1.47
  N-acetyl-(2S,6S)-2,6-diaminopimelate + H2O = (2S,6S)-2,6-diaminopimelate + acetate [RHEA:20405]
  Function: Catalyzes the conversion of N-acetyl-diaminopimelate to diaminopimelate and acetate.
  Evidence for the pathway: by sequence model
